CST3
Organism: Homo sapiens

Complexes listed under this subunit:
- CST3 x8 [PDB; PDB:6roa, PDB:3nx0, PDB:3qrd, PDB:3gax, PDB:1tij, PDB:1r4c]